urea degradation II

Organism: Arabidopsis thaliana
Source: AraCyc PMN 17

Identifier: PWY-5704
Pathway class: Urea Degradation
References: PMID 16244137, 17464061, 9155571, 15090492

Summary:
Supporting evidence for this pathway in Arabidopsis thaliana col: This pathway is on the list of Ubiquitous Plant Pathways (UPP) that was generated for the COMET project, which includes pathways that are thought to be present in all or most land plants. All UPP pathways are automatically imported into databases regardless of Pathologic predictions. Summary from MetaCyc: Many organisms possess enzymes for the transformation of urea into ammonia and CO2. This conversion can occur in two distinct routes, catalyzed by the enzymes urease and ENZRXN3O-319, respectively. The nickel-enzyme EC 3.5.1.5, catalyzes the ATP independent cleavage of the amide bonds of urea, forming ammonia and CO2 in a single step. Ureases have been described in plants, fungi, and bacteria, and have been extensively characterized. This enzyme is nickel dependent, and a number of accessory proteins are necessary for formation of the active enzyme [PMID 12896998, 17205208]. The enzyme is particularly important for the human pathogen Helicobacter pylori, which uses ammonia production by urease for raising the pH in its microenvironment, as well as for controlling the pH homeostasis within the cell [PMID 17464061]. In that organism, urease accounts for 1015% of the total protein content of the cell [PMID 9155571]. The other route of urea conversion, catalyzed by ENZRXN3O-319, has been reported for yeast, algae [PMID 5679987, 4556303, 6753831] and some bacteria [PMID 15090492]. It is described in urea degradation I.

Steps:
1. urea + H2O => ammonium + carbamate (RXN-24539)
   no enzyme is linked to this step in the database
2. carbamate + 2 H+ => CO2 + ammonium (EC 4.2.1.104; RXN0-5222; spontaneous)

Genes (1): URE
